Reaction: an oligosaccharide-(1->4)-N-acetyl-beta-D-glucosamine-(1->4)-N-acetyl-alpha-D-glucosamine 1-phosphate (MNXM730680) + C80 dolichol phosphate (MNXM731232) = dolichyl diphosphooligosaccharide (MNXM738534) + H2O (WATER)
Not balanced or not checked.

The same reaction in each source database:
- ModelSEED: H2O + OLIGOSACCHARIDE-DIPHOSPHODOLICHOL = 2 H+ + Oligosaccharide phosphate + DOLICHOLP

Names: oligosaccharide-diphosphodolichol pyrophosphatase; 3.6.1.44-RXN.c; oligosaccharide-diphosphodolichol diphosphatase; oligosaccharide-diphosphodolichol phosphodolichohydrolase
EC numbers: 3.6.1.44 (oligosaccharide-diphosphodolichol diphosphatase)
Source identifiers: ModelSEED rxn18186
MetaNetX MNXR174515
